# Probable UDP-N-acetyl-D-mannosaminuronic acid transferase (wecG, b3794, UniProt P27836); also called UDP-ManNAcA transferase

Organism: Escherichia coli K-12 MG1655
EC: 2.4.1.180
General function: Involved in transferase activity, transferring hexosyl groups
Specific function: Catalyzes the synthesis of Und-PP-GlcNAc-ManNAcA (Lipid II), the second lipid-linked intermediate involved in ECA synthesis

## Pathways
Secondary Metabolites: enterobacterial common antigen biosynthesis (PW000959); Secondary Metabolites: enterobacterial common antigen biosynthesis 2 (PW002045); Secondary Metabolites: enterobacterial common antigen biosynthesis 3 (PW002046)

## Reactions
N-acetyl-α-D-glucosaminyl-diphospho-ditrans,octacis-undecaprenol + UDP-ManNAcA => Uridine 5'-diphosphate + Hydrogen ion + Undecaprenyl N-acetyl-glucosaminyl-N-acetyl-mannosaminuronate pyrophosphate + Undecaprenyl-diphospho-N-acetylglucosamine-N-acetylmannosaminuronate

## Metabolites
Hydrogen ion; N-acetyl-α-D-glucosaminyl-diphospho-ditrans,octacis-undecaprenol; UDP-N-Acetyl-D-mannosaminouronate; Undecaprenyl phosphate; Undecaprenyl-diphospho-N-acetylglucosamine-N-acetylmannosaminuronate; Undecaprenyl-N-acetyl-alpha-D-glucosaminyl-pyrophosphate; Uridine 5'-diphosphate

## Gene Ontology
Process: biosynthetic process; metabolic process

## References
PMID 9278503, PMID 1379743, PMID 16738553